Text mining of the figure suggests these Homo sapiens genes: UPB1

Caption: Transcriptional network of ROS signaling for root development. At the left side, three regions in Arabidopsis root are shown (meristematic zone, elongation zone, and maturation zone). Color gradient in the primary root indicates the distribution of ROS (red: O2– and green: H2O2). Cell cycle: ROS regulates the expression of G1–S as well as G2–M transition-related genes. SOG1, a key transcription factor, is activated in response to DNA damage such as double-strand breaks (DSBs). SOG1 directly induces the expression of FMO1, which encodes flavin-containing monooxygenase. H2O2 level modulated by FMO1 influences the expressions of cell cycle-related genes. Stem cell niche: H2O2 level is lowered by ABO8, PHB, and RITF1 signaling pathways, whereas APP1 signaling pathway leads to its accumulation. H2O2 regulates the expression of ERF109, ERF114, and ERF115 and represses PLT activity for SCN maintenance. RITF1 signaling pathway positively regulates PLT activity through O2– accumulation. Transition: ROS spatial distribution between O2– and H2O2 decides the transition from cell proliferation to cell elongation. UPB1, a key transcription factor, changes ROS spatial distribution by regulating the expression of peroxidases (PERs). RITF1 also controls the meristem size under ROS signaling through PLT2 protein stability. In the elongation zone, ANAC032 and MYB30 regulate the expression of cell elongation-related genes in response to H2O2. Root hair: Whether epidermal cells can form root hair is determined by gene network (H, hair cells; N, non-hair cells). The RHD6 gene regulatory network begins to bulge at the root hair initiation site in H cells. RSL4, which is under the RHD6 gene regulatory network, controls the expression of RBOHC/RHD2, RBOHJ, and several PERs for the root tip growth. A positive feedback loop is formed during hair elongation among Ca2+-permeable channels and RBOHs via ROS. In addition, ROS distribution in the root hair tip is controlled by PFT1, which regulates the expression of PERs. Flavonols contribute to the development of root hair as antioxidants, which modulate ROS accumulation. Lateral root: Lateral root (LR) development is initiated from pericycle cells called founder cells. UPB1 controls LR emergence by regulating the expression of PERs at the peripheral cells of LRP. RSL4 regulates the expression of RBOHs, followed by ROS production, for facilitating LR emergence. MYB36 in LR development maintains ROS balance at the LRP boundary in the pericycle cells to allow their transition from flat to dome-shaped primordia. Casparian strip: In the endodermal cells, localized ROS in apoplasts induced by RBOHD and RBOHF are utilized for the lignification for the Casparian strip formation. Arrows indicate positive regulation, and blunted lines indicate negative regulation. Ovals, rectangles, and hexagons indicate signal molecules such as plant hormones, transcription factors, and secondary messenger molecules, respectively. PER, peroxidases; DSB, double-strand breaks; SCN, stem cell niche; LR, lateral root; CS, Casparian strip.
Paper: Reactive Oxygen Species Link Gene Regulatory Networks During Arabidopsis Root Development. Kosuke Mase, et al. Front Plant Sci. 2021;12:660274. PMC8110921, F1
Pathway figure: Reactive Oxygen Species Link Gene Regulatory Networks During Arabidopsis Root Development
